Ligand: adriforant
Type: synthetic organic

Targets:
- H3 receptor [HRH3] (antagonist; pKi 6.7; human; PMID 26084539)
- H4 receptor [HRH4] (antagonist, selective; pKi 8.3; human; PMID 26084539)